probable sodium/hydrogen antiporter (PA3739)

Organism: Pseudomonas aeruginosa PAO1
Location: Cytoplasmic Membrane
General function: potassium ion transport, cation transport, transmembrane transport
Specific function: solute:proton antiporter activity

Gene Ontology
Component: integral component of membrane
Function: solute:proton antiporter activity
Process: potassium ion transport; cation transport; transmembrane transport